Estriol (cpd03061) in ModelSEED biochemistry

formula C18H24O3, charge 0, mass 288.0; SMILES C[C@]12CC[C@@H]3c4ccc(O)cc4CC[C@H]3[C@@H]1C[C@@H](O)[C@@H]2O; InChIKey PROQIPRRNZUXQM-ZXXIGWHRSA-N

Synonyms: (16alpha,17beta)-estra-1,3,5(10)-triene-3,16,17-triol; 1,3,5(10)-Estratriene-3,16-alpha,17beta-triol; 1,3,5(10)-estratriene-3,16-alpha,17beta-triol; 16,17-epiestriol; 16-epiestriol; 16-hydroxyestradiol; 16alpha,17beta-estriol; 16alpha-hydroxyestradiol

KEGG C05141; MetaCyc ESTRIOL; ChEBI 27974; BiGG estriol

Formed in:
- NADPH + O2 + H+ + Estradiol => H2O + NADP + Estriol (rxn02215, EC 1.14.14.1)
- O2 + Estradiol + reduced [NADPH--hemoprotein reductase] <=> H2O + H+ + Estriol + oxidized [NADPH--hemoprotein reductase] (rxn52447)
Consumed in:
- NAD + Estriol <=> NADH + H+ + 16alpha-Hydroxyestrone (rxn03200, EC 1.1.1.62)
- NADP + Estriol <=> NADPH + H+ + 16alpha-Hydroxyestrone (rxn03201, EC 1.1.1.62)
- UDPglucuronate + Estriol <=> UDP + H+ + 16-Glucuronide-estriol (rxn03202, EC 2.4.1.17)
- UDPglucuronate + Estriol => UDP + H+ + 16alpha,17beta-Estriol 3-(beta-D-glucuronide) (rxn53316)